Dimethylallyl diphosphate biosynthesis in Mycobacterium sp. (strain JLS)

Class: Isoprenoid biosynthesis

Sub-pathway: dimethylallyl diphosphate from (2E)-4-hydroxy-3-methylbutenyl diphosphate
Step 1 of 1: 4-hydroxy-3-methylbut-2-enyl diphosphate reductase, gene ispH (Mjls_4336), UniProt A3Q4N0, EC 1.17.7.4
  isopentenyl diphosphate + 2 oxidized [2Fe-2S]-[ferredoxin] + H2O = (2E)-4-hydroxy-3-methylbut-2-enyl diphosphate + 2 reduced [2Fe-2S]-[ferredoxin] + 2 H(+) [RHEA:24488]
  dimethylallyl diphosphate + 2 oxidized [2Fe-2S]-[ferredoxin] + H2O = (2E)-4-hydroxy-3-methylbut-2-enyl diphosphate + 2 reduced [2Fe-2S]-[ferredoxin] + 2 H(+) [RHEA:24825]
  Cofactors: [4Fe-4S] cluster
  Function: Catalyzes the conversion of 1-hydroxy-2-methyl-2-(E)-butenyl 4-diphosphate (HMBPP) into a mixture of isopentenyl diphosphate (IPP) and dimethylallyl diphosphate (DMAPP). Acts in the terminal step of the DOXP/MEP pathway for isoprenoid precursor biosynthesis.
  Evidence for the pathway: by sequence model
